Ingenuity pathway analysis was used to create a network of biologically relevant genes regulated in response to diet for comparisons control versus diet A, control versus diet B, and diet C versus diet B
Nutrigenomics of hepatic steatosis in a feline model: effect of monosodium glutamate, fructose, and Trans-fat feeding. Kate S. Collison, et al. Genes Nutr. 2012 Apr;7(2):265-280. PMC3316754, F5

Ingenuity pathway analysis was used to create a network of biologically relevant genes regulated in response to diet for comparisons control versus diet A, control versus diet B, and diet C versus diet B. The network is displayed graphically as nodes representing genes and edges (the biological relationship between the genes). Different shaped nodes represent the functional class of the gene product. The position of the node represents the subcellular localization of the gene product. A total of 38 genes were represented in the network, with a number of focus genes with functions relating to transcription, growth and proliferation, and lipid metabolism

Automatic matches of the figure's words to Homo sapiens gene names (unchecked): PLAU, THRA, MYC, HUWE1
